Caption: A) Schematic diagram of nanocarrier transport. Five potential pathways for the transepithelial transport of nanocarriers: a) transcellular pathway; b) paracellular pathway through TJs located between epithelial cells; c) receptor‐mediated endocytosis; d) adsorptive‐mediated endocytosis; and e) M cell‐associated pathway across the epithelium. B) Mechanisms of stimulus‐responsive drug release: pH, temperature, redox potential, enzyme, light, or ultrasound stimulation changes nanocarrier structure (swelling or degradation), which leads to drug release. C) The potential antidiabetic mechanisms of NPs containing elements with insulin‐like activities (selenium, zinc, chromium, vanadium, and so forth). (↑): activation or increase, (↓): inhibition or decrease, (┤): inhibition, (?): not clear, HbA1c: Hemoglobin A1c, IRS‐1: insulin receptor substrate‐1, NPs: nanoparticles, SeCys: selenocysteine, GPx: glutathione peroxidase, and NO: nitric oxide. D) Inhibition of diabetes and the complications through the antioxidant activity of NPs. (↑): activation or increase, (↓): inhibition or decrease, (┤): inhibition, P38 MAPK: P38‐mitogen‐activated protein kinase, JAK: Janus tyrosine kinase, JNK: Jun N‐terminal kinase, Nf‐ĸB: nuclear factor‐ĸB, NPs: nanoparticles, and TGF‐β: transforming growth factor beta. Signal transduction pathways mediated by P38 MAPK, JAK, JNK, JUN, Nf‐kB and TGF‐β promote the occurrence and/or development of diabetic complications.
Paper: Emerging Theranostic Nanomaterials in Diabetes and Its Complications. Yuntao Liu, et al. Adv Sci (Weinh). 2022 Jan;9(3):2102466. PMC8787437, F25
Pathway figure: Emerging Theranostic Nanomaterials in Diabetes and Its Complications
